MNXR201416: reaction in the MetaNetX namespace

Reaction: UDP (MNXM1102128) + a beta-D-xylosyl-(1<->1')-N-acylsphing-4-enine (MNXM1561095) = UDP-alpha-D-xylose (MNXM1363954) + an N-acylsphing-4-enine (MNXM1364138)
Not balanced or not checked.

The same reaction in each source database:
- Rhea 70243: UDP-alpha-D-xylose + an N-acylsphing-4-enine = a beta-D-xylosyl-(1<->1')-N-acylsphing-4-enine + UDP + H(+)
